enabled by neb Drer
Organism: Danio rerio
Type: Gene Ontology causal activity model

Activities:
1. activity of neb [mutant phenotype: PMID 31530540]
   part of: locomotion [PMID 31530540]

Gene products: neb